# Gstm7
Organism: Mus musculus
Protein name: Glutathione S-transferase Mu 7

Receptors in cell-cell communication lists:
Ryr2 (Ryanodine receptor 2): listed by LIANA mouse consensus